References for The Helicobacter Outer Membrane Porin (HOP) Family (TC 1.B.27)
============================================================

Bina, J., M. Bains, and R.E. Hancock. (2000). Functional expression in Escherichia coli and membrane topology of porin HopE, a member of a large family of conserved proteins in Helicobacter pylori. J. Bacteriol. 182: 2370-2375.
Coppens, F., G. Castaldo, A. Debraekeleer, S. Subedi, K. Moonens, A. Lo, and H. Remaut. (2018). Hop-family Helicobacter outer membrane adhesins form a novel class of Type 5-like secretion proteins with an interrupted β-barrel domain. Mol. Microbiol. 110: 33-46.
de Jonge, R., R.G. Pot, R.J. Loffeld, A.H. van Vliet, E.J. Kuipers, and J.G. Kusters. (2004). The functional status of the Helicobacter pylori sabB adhesin gene as a putative marker for disease outcome. Helicobacter 9: 158-164.
Kennemann, L., B. Brenneke, S. Andres, L. Engstrand, T.F. Meyer, T. Aebischer, C. Josenhans, and S. Suerbaum. (2012). In vivo sequence variation in HopZ, a phase-variable outer membrane protein of Helicobacter pylori. Infect. Immun. 80: 4364-4373.
Lienlaf, M., J.P. Morales, M.I. Díaz, R. Díaz, E. Bruce, F. Siegel, G. León, P.R. Harris, and A. Venegas. (2010). Helicobacter pylori HopE and HopV porins present scarce expression among clinical isolates. World J Gastroenterol 16: 320-329.
Paraskevopoulou, V., V.G. Artiaga, R. Rowlinson, G.S. Winkler, P. Gellert, S. Stolnik, R. Overman, and F.H. Falcone. (2019). Introduction of a C-terminal hexa-lysine tag increases thermal stability of the LacDiNac binding adhesin (LabA) exodomain from Helicobacter pylori. Protein Expr Purif 163: 105446.
Peck, B., M. Ortkamp, K.D. Diehl, E. Hundt, and B. Knapp. (1999). Conservation, localization and expression of HopZ, a protein involved in adhesion of Helicobacter pylori. Nucleic Acids Res 27: 3325-3333.
Sedarat, Z. and A.W. Taylor-Robinson. (2024). Outer Membrane Proteins and Virulence Factors: Potential Targets for Novel Therapies and Vaccines. Pathogens 13:.
Tomb, J.F., O. White, A.R. Kerlavage, R.A. Clayton, G.G. Sutton, R.D. Fleischmann, K.A. Ketchum, H.P. Klenk, S. Gill, B.A. Dougherty, K. Nelson, J. Quackenbush, L. Zhou, E.F. Kirkness, S. Peterson, B. Loftus, D. Richardson, R. Dodson, H.G. Khalak, A. Glodek, K. McKenney, L.M. Fitzegerald, N. Lee, M.D. Adams, E.K. Hickey, D.E. Berg, J.D. Gocayne, T.R. Utterback, J.D. Peterson, J.M. Kelley, M.D. Cotton, J.M. Weidman, C. Fujii, C. Bowman, L. Watthey, E. Wallin, W.S. Hayes, M. Borodovsky, P.D. Karp, H.O. Smith, C.M. Fraser, and J.C. Venter. (1997). The complete genome sequence of the gastric pathogen Helicobacter pylori. Nature 388: 539-547.